Pathway figure: Targeting Ferroptosis Pathway to Combat Therapy Resistance and Metastasis of Cancer
Paper: Targeting Ferroptosis Pathway to Combat Therapy Resistance and Metastasis of Cancer. Xuan Liu, et al. Front Pharmacol. 2022;13:909821. PMC9280276, F5
Text mining of the figure suggests these Homo sapiens genes: FABP3, FABP7, ZEB1, TWIST1, SNAI1, SLC7A11, SLC3A2, TFRC, MTDH, GPX4, ACSL4, NF2

Caption: Ferroptosis and cancer metastasis. (1) Various changes in the E-cadherin-Merlin-Hippo-YAP axis are associated with ferroptosis. When E-cadherin, Merlin, and Hippo are inhibited, YAP is activated to further induce ferroptosis, while NF2/Merlin Deficiency drives cancer metastasis. (2) EMT is favorable to the survival of cancer cells and metastasis, which blocks E-cadherin-induced cell–cell interactions and activates YAP, thus leading to ferroptosis. MTDH contributes to ferroptosis by reducing intracellular GSH levels by downregulating GPX4 and SLC3A2. (3) HIF has a dual role in regulating ferroptosis in cancer cells. Activated HIF-2α upregulates lipid and iron-regulated genes and enhances lipid peroxidation of PUFAs, thus enhancing their sensitivity to ferroptosis. In contrast, it prevents ferroptosis in cancer cells by improving the cellular uptake of fatty acids and lipid storage by upregulating FABP3 and FABP7.
